Organism: Vibrio salmonicida LFI1238
Source: RegPrecise 3
Regulator type: Transcription factor
Regulation mode: repressor
Size: 7 genes in 2 operons
Method: comparative genomics reconstruction; positions are relative to the first gene's start codon

Regulated operons:
- COG0733. Site: TGTACTAGTGTGGTGATACA at -23 (score 4.8). Genes: COG0733 (VSAL_I0762): Predicted tryptophan transporter, SNF family.
- trpE-trpD_a-trpD_b-trpC-trpB-trpA. Site: CGCACTAGTTTACTAGTACG at -339 (score 6.3). Genes: trpE (VSAL_I1154): Anthranilate synthase, aminase component (EC 4.1.3.27); trpD_a (VSAL_I1153): Anthranilate synthase, amidotransferase component (EC 4.1.3.27); trpD_b (VSAL_I1152): Anthranilate phosphoribosyltransferase (EC 2.4.2.18); trpC (VSAL_I1151): Indole-3-glycerol phosphate synthase (EC 4.1.1.48) / Phosphoribosylanthranilate isomerase (EC 5.3.1.24); trpB (VSAL_I1150): Tryptophan synthase beta chain (EC 4.2.1.20); trpA (VSAL_I1149): Tryptophan synthase alpha chain (EC 4.2.1.20).

Regulon: TrpR regulon
Biological process: Tryptophan biosynthesis
Effector: Tryptophan
Regulator family: TrpR
Regulator locus tag: VSAL_I0659
Regulog: TrpR - Vibrionales
